MNXR131681: aldehyde dehydrogenase (NAD(+))

Reaction: NADH (MNXM10) + 2 H(+) (MNXM1) + acrylate (MNXM728199) = acrolein (MNXM2345) + NAD(+) (MNXM8) + H2O (WATER)
Mass and charge balanced.
Compounds:
- NADH (MNXM10; chebi:57945), C21H27N7O14P2, charge -2, SMILES NC(=O)C1=CN([C@@H]2O[C@H](COP(=O)([O-])OP(=O)([O-])OC[C@H]3O[C@@H](N4C=NC5=C4N=CN=C5N)[C@H](O)[C@@H]3O)[C@@H](O)[C@H]2O)C=CC1
- H(+) (MNXM1; mnx:PROTON), H, charge 1, SMILES [H+]
- acrylate (MNXM728199; chebi:37080), C3H3O2, charge -1, SMILES C=CC(=O)[O-]
- acrolein (MNXM2345; chebi:15368), C3H4O, charge 0, SMILES C=CC=O
- NAD(+) (MNXM8; chebi:57540), C21H26N7O14P2, charge -1, SMILES NC(=O)C1=CC=C[N+]([C@@H]2O[C@H](COP(=O)([O-])OP(=O)([O-])OC[C@H]3O[C@@H](N4C=NC5=C4N=CN=C5N)[C@H](O)[C@@H]3O)[C@@H](O)[C@H]2O)=C1
- H2O (WATER; mnx:WATER), H2O, charge 0, SMILES [H]O[H]
EC numbers: 1.2.1.3 (aldehyde dehydrogenase (NAD(+)))

The same reaction in each source database:
- Rhea 69084: acrolein + NAD(+) + H2O = acrylate + NADH + 2 H(+)
- SABIO-RK 13016: NAD+ + H2O + Acrolein = NADH + H+ + Acrylate
